Relations of Homo sapiens TAS2R1 in Comparative Toxicogenomics Database, through Pathway Commons
Pathway Commons computed the links between genes from records about chemicals. Many just mean that two genes share a chemical or a treatment in the cited papers.

TAS2R1 is affected by CGP 52608 [PMID 28238834]; Resveratrol [PMID 23557933]; aflatoxin B1 [PMID 27153756]; benzo[a]pyrene [PMID 27901495]; copper(II) sulfate [PMID 19549813]; crocidolite asbestos [PMID 17331233].
TAS2R1 is in a complex with RORA.